Ghrelin signaling and cancer anorexia–cachexia
Potentiation of ghrelin signaling attenuates cancer anorexia–cachexia and prolongs survival. N Fujitsuka, et al. Transl Psychiatry. 2011 Jul;1(7):e23. PMC3309517, F5

Ghrelin signaling and cancer anorexia–cachexia. Hypothalamic corticotropin-releasing factor (CRF) neurons are activated by cytokines through serotonin (5-HT) and the 5-HT 2c receptor (5-HT2cR), which shows functional divergence. Our data demonstrate the existence of a novel 5-HT-CRF neuronal pathway that inhibits ghrelin secretion and has a pathogenetic role in cancer anorexia–cachexia syndrome. The traditional herbal medicine rikkunshito improves anorexia, weight loss, gastrointestinal (GI) dysmotility, anxiety-related behavior and survival. Rikkunshito and its active component hesperidin stimulate ghrelin secretion from stomach by interrupting this 5-HT-CRF pathway via 5-HT2cR antagonism. Another active component atractylodin potentiates the action of ghrelin by presumably allosterically sensitizing the GHS-R on the vagal afferent terminals of stomach or neuropeptide Y (NPY) neurons of the hypothalamic arcuate nucleus (ARC). The 5-HT2cR antagonist improved anorexia–cachexia in the short term, but failed to improve survival. Thus, both the release of ghrelin and the potentiation of ghrelin/GHS-R signaling are important for mitigating ghrelin insufficiency and resistance, which are characteristics of cancer anorexia–cachexia syndrome.

Automatic matches of the figure's words to Homo sapiens gene names (unchecked): GHSR, NPY, GHRL, SCN10A
